Target: NDUFAF4
Organism: Homo sapiens
Identifier: Q9P032
Protein name: NADH dehydrogenase [ubiquinone] 1 alpha subcomplex assembly factor 4

Regulation collected from pathway and interaction resources:
- Binding partners, no direction known: NDUFAF3 [HINT, HuRI, IntAct; PMID 24344204, 25910212, 27499296, 33961781, 25416956, 32296183]

Intercellular roles and location: intracellular
NetPath pathways: Prolactin